Relations of Homo sapiens CTTNBP2NL in Comparative Toxicogenomics Database, through Pathway Commons
Pathway Commons computed the links between genes from records about chemicals. Many just mean that two genes share a chemical or a treatment in the cited papers.

CTTNBP2NL has its expression controlled by INS [PMID 28628672]; NOG [PMID 27188386].
CTTNBP2NL has its state changed by AQP7 [PMID 11972053, 32406909]; AQP9 [PMID 11972053, 19341753, 32406909]; AS3MT [PMID 28537708, 32406909]; CTSL [PMID 23968587, 32406909]; GSTO1 [PMID 16930657, 32406909]; PNP [PMID 12928150, 19248796, 32406909]; SLCO1B1 [PMID 16479312, 32406909].
CTTNBP2NL is affected by 3-isobutyl-1-methyl-7H-xanthine [PMID 28628672]; 4,4'-sulfonyldiphenol [PMID 28628672]; CGP 52608 [PMID 28238834]; Enterolactone [PMID 19167446]; FR900359 [PMID 37730182]; N(alpha)-methyl-L-tryptophan [PMID 31054353]; Resveratrol [PMID 19167446]; aflatoxin B1 [PMID 20106945]; arsenite(3-) [PMID 32406909]; atrazine [PMID 22378314]; benzo[a]pyrene [PMID 27901495, 30157460]; benzo[a]pyrene diol epoxide I [PMID 19150397]; cadmium atom [PMID 35301059]; caffeine [PMID 35688186]; copper(II) sulfate [PMID 19549813]; coumarin [PMID 35688186]; coumestrol [PMID 19167446]; cyclosporin A [PMID 25562108, 27989131]; dexamethasone [PMID 28628672]; dorsomorphin [PMID 27188386]; doxorubicin [PMID 29803840]; ethyl methanesulfonate [PMID 23649840]; formaldehyde [PMID 23649840]; indometacin [PMID 28628672]; ivermectin [PMID 32959892].
CTTNBP2NL is affected by methyl methanesulfonate [PMID 23649840]; methylmercury chloride [PMID 28001369]; sunitinib [PMID 31533062]; trichostatin A [PMID 24935251, 28542535]; urethane [PMID 28818685]; valproic acid [PMID 29154799]; vorinostat [PMID 27188386].
CTTNBP2NL is in a complex with G3BP1; RORA.